Reaction: AG-3-nitrotyrosine + 2-Aminobenzoyl-AIG = 2-Aminobenzoyl-AIGAG-3-nitrotyrosine + H2O
Not balanced or not checked.
Compounds:
- AG-3-nitrotyrosine (MNXM162303; sabiorkM:26027)
- 2-Aminobenzoyl-AIG (MNXM165685; sabiorkM:26044)
- 2-Aminobenzoyl-AIGAG-3-nitrotyrosine (MNXM165686; sabiorkM:26045)
- H2O (WATER; mnx:WATER), H2O, charge 0, SMILES [H]O[H]

The same reaction in each source database:
- SABIO-RK: H2O + 2-Aminobenzoyl-AIGAG-3-nitrotyrosine = AG-3-nitrotyrosine + 2-Aminobenzoyl-AIG

Names: streptopain
EC numbers: 3.4.22.10 (streptopain)
Source identifiers: SABIO-RK 10901
MetaNetX MNXR130138
